EC 2.1.1.B112: archaeal lysine methyltransferase 4 (BRENDA)

Protein in Sulfolobus islandicus: SiRe_1449 (F0NBH8) [Niu 2013]
Natural substrates and products in Sulfolobus islandicus: S-adenosyl-L-methionine + [Sul7d-chromatin-protein] L-lysine -> S-adenosyl-L-homocysteine + [Sul7d-chromatin-protein] N6-methyl-L-lysine (the enzyme methylates Sul7d in the chromatin context) [Niu 2013]
Substrates and products in Sulfolobus islandicus: the enzyme can self-methylate intramolecularly. The substrates Sul7d, RPL11, and Cren7 inhibit automethylation in a concentration-dependent manner. This suggests that the enzyme transfers a methyl group from incoming S-adenosyl-L-methionine to itself in the absence of substrates. When the enzyme associates with the proper substrates, however, the enzyme prefers to transfer the methyl group to the substrates rather than to itself [Niu 2013]; S-adenosyl-L-methionine + [Cren7-chromatin-protein] L-lysine -> S-adenosyl-L-homocysteine + [Cren7-chromatin-protein] N6-methyl-L-lysine [Niu 2013]; S-adenosyl-L-methionine + [Csl4-protein] L-lysine -> S-adenosyl-L-homocysteine + [Csl4-protein] N6-methyl-L-lysine [Niu 2013]; S-adenosyl-L-methionine + [Rrp4-protein] L-lysine -> S-adenosyl-L-homocysteine + [Rrp4-protein] N6-methyl-L-lysine [Niu 2013]; S-adenosyl-L-methionine + [Rrp42-protein] L-lysine -> S-adenosyl-L-homocysteine + [Rrp42-protein] N6-methyl-L-lysine [Niu 2013]; S-adenosyl-L-methionine + [Sul7d-chromatin-protein] L-lysine -> S-adenosyl-L-homocysteine + [Sul7d-chromatin-protein] N6-methyl-L-lysine [Niu 2013]
Activators (+) in Sulfolobus islandicus: DNA (increased activity on Sul7d, but not Cren7, in the presence of DNA) [Niu 2013]
KM in Sulfolobus islandicus: 0.00112 mM for [Sul7d-chromatin-protein] L-lysine (pH 8.0, 50°C, in presence of DNA) [Niu 2013]; 0.00397 mM for [Sul7d-chromatin-protein] L-lysine (pH 8.0, 50°C, in absence of DNA) [Niu 2013]
Variants in Sulfolobus islandicus: G38A (methyltransferase activity is completely abolished) [Niu 2013]; aKMT4-8A mutant (a mutant with all eight lysine residues mutated to alanine): automethylation is almost completely removed in the presence of substrates, such as Cren7 and Sul7d. Retains significant automethylation activity in the absence of substrates. Mutant with abrogated automethylation shows a more than 150% increase in methylation of substrates [Niu 2013]
pH optimum in Sulfolobus islandicus: 8-9 [Niu 2013]
Temperature optimum in Sulfolobus islandicus: 50-60 °C [Niu 2013]
Temperature range in Sulfolobus islandicus: 30-80 °C (30°C: about 40% of maximal activity, 80°C: about 40% of maximal activity) [Niu 2013]
Cloning in Sulfolobus islandicus: expression in Escherichia coli [Niu 2013]
Names used in Sulfolobus islandicus: aKMT4 [Niu 2013]; SiRe_1449 [Niu 2013]

Protein in Sulfolobus islandicus Rey15A: SiRe_1449 (F0NBH8) [Niu 2013]
Natural substrates and products in Sulfolobus islandicus Rey15A: S-adenosyl-L-methionine + [Sul7d-chromatin-protein] L-lysine -> S-adenosyl-L-homocysteine + [Sul7d-chromatin-protein] N6-methyl-L-lysine (the enzyme methylates Sul7d in the chromatin context) [Niu 2013]
Substrates and products in Sulfolobus islandicus Rey15A: the enzyme can self-methylate intramolecularly. The substrates Sul7d, RPL11, and Cren7 inhibit automethylation in a concentration-dependent manner. This suggests that the enzyme transfers a methyl group from incoming S-adenosyl-L-methionine to itself in the absence of substrates. When the enzyme associates with the proper substrates, however, the enzyme prefers to transfer the methyl group to the substrates rather than to itself [Niu 2013]; S-adenosyl-L-methionine + [Cren7-chromatin-protein] L-lysine -> S-adenosyl-L-homocysteine + [Cren7-chromatin-protein] N6-methyl-L-lysine [Niu 2013]; S-adenosyl-L-methionine + [Csl4-protein] L-lysine -> S-adenosyl-L-homocysteine + [Csl4-protein] N6-methyl-L-lysine [Niu 2013]; S-adenosyl-L-methionine + [Sul7d-chromatin-protein] L-lysine -> S-adenosyl-L-homocysteine + [Sul7d-chromatin-protein] N6-methyl-L-lysine [Niu 2013]

References:
[Niu 2013] Niu, Y.; Xia, Y.; Wang, S.; Li, J.; Niu, C.; Li, X.; Zhao, Y.; Xiong, H.; Li, Z.; Lou, H.; Cao, Q. A prototypic lysine methyltransferase 4 from archaea with degenerate sequence specificity methylates chromatin proteins Sul7d and Cren7 in different patterns (2013), J. Biol. Chem., 288, 13728-13740.